MNXR155743: Diacylglycerolacyltransferase

Reaction: Diacylglycerol(plasmodium,C16:0,C18:0) + octadecanoyl-CoA = 1-hexadecanoyl-2,3-dioctadecanoyl-sn-glycerol + CoA
Not balanced or not checked.
Compounds:
- Diacylglycerol(plasmodium,C16:0,C18:0) (MNXM1092764; biggM:dag_pf_16_0_18_0)
- octadecanoyl-CoA (MNXM1104352; chebi:57394), C39H66N7O17P3S, charge -4, SMILES CCCCCCCCCCCCCCCCCC(=O)SCCNC(=O)CCNC(=O)[C@H](O)C(C)(C)COP(=O)([O-])OP(=O)([O-])OC[C@H]1O[C@@H](N2C=NC3=C2N=CN=C3N)[C@H](O)[C@@H]1OP(=O)([O-])[O-]
- 1-hexadecanoyl-2,3-dioctadecanoyl-sn-glycerol (MNXM1094238; biggM:tag_pf_16_0_18_0_18_0)
- CoA (MNXM727276; chebi:57287), C21H32N7O16P3S, charge -4, SMILES CC(C)(COP(=O)([O-])OP(=O)([O-])OC[C@H]1O[C@@H](N2C=NC3=C2N=CN=C3N)[C@H](O)[C@@H]1OP(=O)([O-])[O-])[C@@H](O)C(=O)NCCC(=O)NCCS

The same reaction in each source database:
- BiGG DGATpf_16_0_18_0_stcoa (Diacylglycerolacyltransferase): Coenzyme A + 1-hexadecanoyl-2,3-dioctadecanoyl-sn-glycerol = Stearoyl-CoA (n-C18:0CoA) + Diacylglycerol(plasmodium,C16:0,C18:0)
